YfmP - Bacillales
Bacillales, RegPrecise 3

Biological process: Metal efflux
Regulator family: MerR
Regulator type: Transcription factor
Regulation mode: repressor
Genomes: Bacillus subtilis subsp. subtilis str. 168 (2 genes); Bacillus cereus ATCC 14579 (2 genes); Bacillus licheniformis DSM 13 (2 genes); Bacillus pumilus SAFR-032 (2 genes); Paenibacillus sp. JDR-2 (3 genes); Bacillus amyloliquefaciens FZB42 (2 genes)
Most common sites: AACTTAACGTTTACGTTAAGGT, AAGTTAACGTTAACGTAAAATG, AACTTAACGTTTACGTAAAAGT, ACATTTACGTTTACGTTAAGGT, AAGTTAACGTTGACGTAAAGAT, AAGTTAACGTTGACGTTAACAT

Regulated gene orthologs, most conserved first:
- yfmP (transcriptional regulator of metal efflux transporter expression, MerR family): 6 of 6 genomes (BSU07390, BC5373, BLi00773, BPUM_0692, Pjdr2_6009, RBAM_007640)
- yfmO (Metal efflux transporter, MFS_1 family): 6 of 6 genomes (BSU07400, BC5372, BLi00774, BPUM_0693, Pjdr2_1878, RBAM_007650)
